Organism: Xanthomonas citri pv. citri (strain 306)

Member: D-alanine--D-alanine ligase, gene ddl (XAC0781), UniProt Q8PPA6, EC 6.3.2.4
  2 D-alanine + ATP = D-alanyl-D-alanine + ADP + phosphate + H(+) [RHEA:11224]
  Cofactors: Mg(2+), Mn(2+)
  Location: Cytoplasm
  Evidence for the pathway: by sequence model
Member: Phospho-N-acetylmuramoyl-pentapeptide-transferase, gene mraY (XAC0777), UniProt Q8PPB0, EC 2.7.8.13
  UDP-N-acetyl-alpha-D-muramoyl-L-alanyl-gamma-D-glutamyl-meso-2,6-diaminopimeloyl-D-alanyl-D-alanine + di-trans,octa-cis-undecaprenyl phosphate = di-trans,octa-cis-undecaprenyl diphospho-N-acetyl-alpha-D-muramoyl-L-alanyl-D-glutamyl-meso-2,6-diaminopimeloyl-D-alanyl-D-alanine + UMP [RHEA:28386]
  Cofactors: Mg(2+)
  Location: Cell inner membrane; Multi-pass membrane protein
  Evidence for the pathway: by sequence model
Member: Biosynthetic peptidoglycan transglycosylase, gene mtgA (XAC3047), UniProt Q8PI51, EC 2.4.99.28
  [GlcNAc-(1->4)-Mur2Ac(oyl-L-Ala-gamma-D-Glu-L-Lys-D-Ala-D-Ala)](n)-di-trans,octa-cis-undecaprenyl diphosphate + beta-D-GlcNAc-(1->4)-Mur2Ac(oyl-L-Ala-gamma-D-Glu-L-Lys-D-Ala-D-Ala)-di-trans,octa-cis-undecaprenyl diphosphate = [GlcNAc-(1->4)-Mur2Ac(oyl-L-Ala-gamma-D-Glu-L-Lys-D-Ala-D-Ala)](n+1)-di-trans,octa-cis-undecaprenyl diphosphate + di-trans,octa-cis-undecaprenyl diphosphate + H(+) [RHEA:23708]
  Location: Cell inner membrane; Single-pass membrane protein
  Function: Peptidoglycan polymerase that catalyzes glycan chain elongation from lipid-linked precursors.
  Evidence for the pathway: by sequence model
Member: UDP-N-acetylglucosamine 1-carboxyvinyltransferase, gene murA (XAC2965), UniProt Q8PID3, EC 2.5.1.7
  phosphoenolpyruvate + UDP-N-acetyl-alpha-D-glucosamine = UDP-N-acetyl-3-O-(1-carboxyvinyl)-alpha-D-glucosamine + phosphate [RHEA:18681]
  Location: Cytoplasm
  Evidence for the pathway: by sequence model
Member: UDP-N-acetylenolpyruvoylglucosamine reductase, gene murB (XAC1804), UniProt Q8PLJ3, EC 1.3.1.98
  UDP-N-acetyl-alpha-D-muramate + NADP(+) = UDP-N-acetyl-3-O-(1-carboxyvinyl)-alpha-D-glucosamine + NADPH + H(+) [RHEA:12248]
  Cofactors: FAD
  Location: Cytoplasm
  Function: Cell wall formation.
  Evidence for the pathway: by sequence model
Member: UDP-N-acetylmuramate--L-alanine ligase, gene murC (XAC0780), UniProt Q8PPA7, EC 6.3.2.8
  UDP-N-acetyl-alpha-D-muramate + L-alanine + ATP = UDP-N-acetyl-alpha-D-muramoyl-L-alanine + ADP + phosphate + H(+) [RHEA:23372]
  Location: Cytoplasm
  Evidence for the pathway: by sequence model
Member: UDP-N-acetylmuramoyl-L-alanine--L-glutamate ligase, gene murD2 (XAC2908), UniProt Q8PII9, EC 6.3.2.53
  UDP-N-acetyl-alpha-D-muramoyl-L-alanine + L-glutamate + ATP = UDP-N-acetyl-alpha-D-muramoyl-L-alanyl-L-glutamate + ADP + phosphate + H(+) [RHEA:58816]
  Location: Cytoplasm
  Function: Cell wall formation. Catalyzes the addition of L-glutamate to the nucleotide precursor UDP-N-acetylmuramoyl-L-alanine.
  Evidence for the pathway: by sequence model
Member: UDP-N-acetylmuramoyl-L-alanyl-D-glutamate--2,6-diaminopimelate ligase, gene murE (XAC0775), UniProt Q8PPB2, EC 6.3.2.13
  UDP-N-acetyl-alpha-D-muramoyl-L-alanyl-D-glutamate + meso-2,6-diaminopimelate + ATP = UDP-N-acetyl-alpha-D-muramoyl-L-alanyl-gamma-D-glutamyl-meso-2,6-diaminopimelate + ADP + phosphate + H(+) [RHEA:23676]
  Cofactors: Mg(2+)
  Location: Cytoplasm
  Function: Catalyzes the addition of meso-diaminopimelic acid to the nucleotide precursor UDP-N-acetylmuramoyl-L-alanyl-D-glutamate (UMAG) in the biosynthesis of bacterial cell-wall peptidoglycan.
  Evidence for the pathway: by sequence model
Member: UDP-N-acetylglucosamine--N-acetylmuramyl-(pentapeptide) pyrophosphoryl-undecaprenol N-acetylglucosamine transferase, gene murG (XAC0779), UniProt Q8PPA8, EC 2.4.1.227
  di-trans,octa-cis-undecaprenyl diphospho-N-acetyl-alpha-D-muramoyl-L-alanyl-D-glutamyl-meso-2,6-diaminopimeloyl-D-alanyl-D-alanine + UDP-N-acetyl-alpha-D-glucosamine = di-trans,octa-cis-undecaprenyl diphospho-[N-acetyl-alpha-D-glucosaminyl-(1->4)]-N-acetyl-alpha-D-muramoyl-L-alanyl-D-glutamyl-meso-2,6-diaminopimeloyl-D-alanyl-D-alanine + UDP + H(+) [RHEA:31227]
  Location: Cell inner membrane; Peripheral membrane protein; Cytoplasmic side
  Function: Cell wall formation. Catalyzes the transfer of a GlcNAc subunit on undecaprenyl-pyrophosphoryl-MurNAc-pentapeptide (lipid intermediate I) to form undecaprenyl-pyrophosphoryl-MurNAc-(pentapeptide)GlcNAc (lipid intermediate II).
  Evidence for the pathway: by sequence model

Pathway: peptidoglycan biosynthesis (cell wall biogenesis) in Xanthomonas citri pv. citri (strain 306).
